IER2 (Homo sapiens): relations recorded in Comparative Toxicogenomics Database
Pathway Commons computed the links between genes from records about chemicals. Many just mean that two genes share a chemical or a treatment in the cited papers.

IER2 has its expression controlled by AGT; GPER1 [PMID 19153601]; NOG [PMID 27188386]; PPARA [PMID 19710929].
IER2 has its state changed by AQP7 [PMID 11972053, 32406909]; AQP9 [PMID 11972053, 19341753, 32406909]; AS3MT [PMID 28537708, 32406909]; CTSL [PMID 23968587, 32406909]; GSTO1 [PMID 16930657, 32406909]; PNP [PMID 12928150, 19248796, 32406909]; SLCO1B1 [PMID 16479312, 32406909].
IER2 is affected by (-)-epigallocatechin 3-gallate [PMID 22079256]; 17beta-estradiol [PMID 19153601, 32145629]; 2,3-dimethoxynaphthalene-1,4-dione [PMID 17547211]; 2-palmitoylglycerol [PMID 37199045]; Arsenic [PMID 18039032]; Arsenic Trioxide [PMID 12749819]; Delta(9)-tetrahydrocannabinol [PMID 32103029]; Enterolactone [PMID 19167446]; N(alpha)-methyl-L-tryptophan [PMID 31054353]; N-nitrosodimethylamine [PMID 17547211]; Resveratrol [PMID 12002526]; Zinc deficiency [PMID 18593933]; acrolein [PMID 32699268]; acrylamide [PMID 32763439]; afimoxifene [PMID 19153601]; aflatoxin B1 [PMID 20106945]; all-trans-retinoic acid [PMID 33167477]; alpha-pinene [PMID 32699268]; antimony(0) [PMID 17547211]; aristolochic acid A [PMID 33212167]; arsenite(3-) [PMID 32406909]; azathioprine [PMID 22623647]; azoxystrobin [PMID 33512557]; benzo[a]pyrene [PMID 26238291, 27901495, 32234424]; benzo[a]pyrene diol epoxide I [PMID 20382639].
IER2 is affected by bexarotene [PMID 17178900]; bisphenol A [PMID 25594700, 29275510]; carbamazepine [PMID 25979313]; chromium atom [PMID 17547211]; chromium(6+) [PMID 30690063]; cisplatin [PMID 24280081, 27392435]; copper(II) chloride [PMID 17211630]; copper(II) sulfate [PMID 19549813]; coumestrol [PMID 19167446]; crocidolite asbestos [PMID 18687144]; cyclosporin A [PMID 20106945, 21632981, 25562108]; cylindrospermopsin [PMID 24921660]; diallyl trisulfide [PMID 34995734]; dieldrin [PMID 28385952, 31068361]; dipotassium bis[mu-tartrato(4-)]diantimonate(2-) trihydrate [PMID 17547211]; dorsomorphin [PMID 27188386]; ellagic acid [PMID 12002526]; ethyl methanesulfonate [PMID 23649840]; formaldehyde [PMID 28937961]; hydrogen peroxide [PMID 18951874, 20044591]; leflunomide [PMID 28988120]; methotrexate [PMID 24449571]; methylisothiazolinone [PMID 31629900]; methylmercury chloride [PMID 23458150, 28001369]; nickel dichloride [PMID 17547211].
IER2 is affected by nickel sulfate [PMID 16780908]; ozone [PMID 32699268, 35430440]; p-chloromercuribenzoic acid [PMID 27188386]; paracetamol [PMID 11264010, 17202762, 21420995, 29067470]; perfluorooctane-1-sulfonic acid [PMID 27153767]; phorbol 13-acetate 12-myristate [PMID 31068361]; picoxystrobin [PMID 33512557]; pirinixic acid [PMID 19710929]; potassium chromate [PMID 22079256]; potassium dichromate [PMID 17547211]; quercetin [PMID 21632981]; rotenone [PMID 33512557]; sodium arsenite [PMID 12760830, 17879257]; sodium dichromate [PMID 12760830]; tert-butyl hydroperoxide [PMID 15336504]; theophylline [PMID 18951874]; urethane [PMID 28818685]; valproic acid [PMID 25979313]; valsartan [PMID 19225232]; volatile organic compound [PMID 32699268].
IER2 is in a complex with G3BP1.